CsgD regulon
Escherichia coli K-12 MG1655, RegulonDB 14.5

The protein CsgD, for "Curlin subunit gene D," is a transcriptional regulator that regulates a number of genes involved in the Curli assembly, transport, and structural components which are important for biofilm formation. In addition, it also regulates genes related to cell surface-associated structures. It may also have the capability to respond to starvation and high cell density and positively controls σS expression. In general the environmental conditions, such as low osmolarity, low growth temperature (<32°C), and low growth, affect the expression of csgD and the production of the biofilm and cellulose. Since csgD is induced during the mid-exponential phase of growth and the CsgD-dependent activation of csg genes is detected in the stationary phase, it has been suggested that CsgD is posttranscriptionally activated in the stationary phase CsgD might activate transcription through two different mechanisms, as suggested by the different locations of its binding sites in the regulatory regions of the genes it activates.

Encoded by: csgD
Also called: CsgD
Active forms: CsgD
Regulator type: transcription factor
Targets: 28 genes (13 activated, 15 repressed, 0 both)
Site symmetry: asymmetric
Sequences: binding site in capitals, flanks in lower case

Regulated transcription units and genes:
- ubiT-yhbS (promoter ubiTp2): ubiT, anaerobic ubiquinone biosynthesis accessory factor UbiT; yhbS, putative N-acetyltransferase YhbS
    repressor, site tgattgttgaAACAGGGAGTAAAActcgtgttgg at 15.5 from the transcription start; strong evidence (a person inferred or reviewed a computer inference of sequence function based on similarity to a consensus sequence.; binding of purified proteins; gene expression analysis). PMID 21421764
    repressor, site ttatttttctGATATGGCAAAATAggatgattgt at -12.5 from the transcription start; strong evidence (a person inferred or reviewed a computer inference of sequence function based on similarity to a consensus sequence.; binding of purified proteins; gene expression analysis). PMID 21421764
- fliFGHIJK (promoter fliFp1, sigma70): fliF, flagellar basal-body MS-ring and collar protein; fliG, flagellar motor switch protein FliG; fliH, flagellar biosynthesis protein FliH; fliI, flagellar export ATPase FliI; fliJ, flagellar biosynthesis protein FliJ; fliK, flagellar hook-length control protein
    repressor, site tcaataagacAAAGGCGCTAAATAgcaacaaaaa at -70.5 from the transcription start; strong evidence (a person inferred or reviewed a computer inference of sequence function based on similarity to a consensus sequence.; binding of purified proteins; gene expression analysis). PMID 21421764
    repressor, site aagcctaccaGTAAGTCAATAAGAcaaaggcgct at -85.5 from the transcription start; strong evidence (a person inferred or reviewed a computer inference of sequence function based on similarity to a consensus sequence.; binding of purified proteins; gene expression analysis). PMID 21421764
- fliE (promoter fliEp1, sigma70): fliE, flagellar protein FliE
    repressor, site agcgcctttgTCTTATTGACTTACtggtaggctt at -24.5 from the transcription start; strong evidence (a person inferred or reviewed a computer inference of sequence function based on similarity to a consensus sequence.; binding of purified proteins; gene expression analysis). PMID 21421764
    repressor, site tttttgttgcTATTTAGCGCCTTTgtcttattga at -39.5 from the transcription start; strong evidence (a person inferred or reviewed a computer inference of sequence function based on similarity to a consensus sequence.; binding of purified proteins; gene expression analysis). PMID 21421764
- fliE (promoter fliEp2, sigma28): fliE, flagellar protein FliE
    repressor, site tttttgttgcTATTTAGCGCCTTTgtcttattga at 18.5 from the transcription start; strong evidence (a person inferred or reviewed a computer inference of sequence function based on similarity to a consensus sequence.; binding of purified proteins; gene expression analysis). PMID 21421764
    repressor, site agcgcctttgTCTTATTGACTTACtggtaggctt at 33.5 from the transcription start; strong evidence (a person inferred or reviewed a computer inference of sequence function based on similarity to a consensus sequence.; binding of purified proteins; gene expression analysis). PMID 21421764
- yccT (promoter yccTp): csgI, curli synthesis inhibitor
    activator, site accatgcagcTAATACGAATGAATgagagcaaaa at -42.5 from the transcription start; strong evidence (a person inferred or reviewed a computer inference of sequence function based on similarity to a consensus sequence.; binding of purified proteins; gene expression analysis). PMID 21421764
- csgBAC (promoter csgBp, sigma70): csgB, curlin, minor subunit; csgA, curlin; csgC, curlin chaperone
    activator, site gcgggtgagtTATTAAAAATATTTccgcagacat at -27.5 from the transcription start; strong evidence (a person inferred or reviewed a computer inference of sequence function based on similarity to a consensus sequence.; binding of purified proteins; gene expression analysis). PMID 21421764
    activator, site ggtatgaactAAAAAAGAAAAATAcaacgcgcgg at -57.5 from the transcription start; strong evidence (a person inferred or reviewed a computer inference of sequence function based on similarity to a consensus sequence.; binding of purified proteins; gene expression analysis). PMID 21421764
    activator, site atttacgtggGTTTTAATACTTTGgtatgaacta at -80.5 from the transcription start; strong evidence (a person inferred or reviewed a computer inference of sequence function based on similarity to a consensus sequence.; binding of purified proteins; gene expression analysis). PMID 21421764
    activator, site atacaacgcgCGGGTGAGTTAttaaaaatat at -38.0 from the transcription start; strong evidence (automated inference based on similarity to consensus sequences; site mutation; gene expression analysis). PMID 14523117
- csgDEFG (promoter csgDp1, sigma70): csgD, DNA-binding transcriptional dual regulator CsgD; csgE, curli assembly component CsgE; csgF, curli assembly component CsgF; csgG, curli secretion channel
    activator, site attgaaatcaGATGTAATCCATTAgttttatatt at 9.5 from the transcription start; strong evidence (a person inferred or reviewed a computer inference of sequence function based on similarity to a consensus sequence.; binding of purified proteins; gene expression analysis). PMID 21421764
    activator, site attagttttaTATTTTACCCATTTagggctgatt at 29.5 from the transcription start; strong evidence (a person inferred or reviewed a computer inference of sequence function based on similarity to a consensus sequence.; binding of purified proteins; gene expression analysis). PMID 21421764
    activator, site cattattagtAAGTTATCACCATTtgtatgattt at -166.5 from the transcription start; strong evidence (a person inferred or reviewed a computer inference of sequence function based on similarity to a consensus sequence.; binding of purified proteins; gene expression analysis). PMID 21421764
    activator, site ataaaaaccaAATGTACAACTTTTctatcatttc at -118.5 from the transcription start; strong evidence (a person inferred or reviewed a computer inference of sequence function based on similarity to a consensus sequence.; binding of purified proteins; gene expression analysis). PMID 21421764
- nlpA (promoter nlpAp): nlpA, lipoprotein-28
    activator, site gtggtcagtaAGAAGTGCCAGACTttatattcca at -91.5 from the transcription start; strong evidence (binding of purified proteins; gene expression analysis). PMID 21421764
    activator, site tgccagacttTATATTCCACTTTTattccttttt at -76.5 from the transcription start; strong evidence (a person inferred or reviewed a computer inference of sequence function based on similarity to a consensus sequence.; binding of purified proteins; gene expression analysis). PMID 21421764
- wrbA-yccJ (promoter wrbAp, sigma38): wrbA, NAD(P)H:quinone oxidoreductase; yccJ, PF13993 family protein YccJ
    activator, site atgattaaaaAAACGCGATGAGATaaaaatgtgt at -114.5 from the transcription start; strong evidence (a person inferred or reviewed a computer inference of sequence function based on similarity to a consensus sequence.; binding of purified proteins). PMID 21421764
    activator, site taattatccaTAAGCCGCTCTTATgattaaaaaa at -136.5 from the transcription start; strong evidence (a person inferred or reviewed a computer inference of sequence function based on similarity to a consensus sequence.; binding of purified proteins). PMID 21421764
    activator, site cttcttagcgAGAATAGATATCATctccaataat at -166.5 from the transcription start; strong evidence (a person inferred or reviewed a computer inference of sequence function based on similarity to a consensus sequence.; binding of purified proteins). PMID 21421764
- flgMN (promoter flgMp, sigma28): flgM, anti-sigma factor for FliA (σ28); flgN, flagellar biosynthesis protein FlgN
    repressor, site ttgccgataaATAAGCAACACATGataaaagcgc at 1.5 from the transcription start; strong evidence (a person inferred or reviewed a computer inference of sequence function based on similarity to a consensus sequence.; binding of purified proteins). PMID 24272779
    repressor, site aacacatgatAAAAGCGCCCTCAAtgaggaataa at 17.5 from the transcription start; strong evidence (a person inferred or reviewed a computer inference of sequence function based on similarity to a consensus sequence.; binding of purified proteins). PMID 24272779
- fliAZY (promoter fliAp1, sigma70): fliA, RNA polymerase sigma factor FliA; fliZ, DNA-binding transcriptional regulator FliZ; tcyJ, cystine ABC transporter periplasmic binding protein
    repressor, site aaccctgcagAAACGGATAATCATgccgataact at -10.5 from the transcription start; strong evidence (automated inference based on similarity to consensus sequences; binding of purified proteins). PMID 24272779
- csgBAC (promoter csgBp2, sigma38): csgB, curlin, minor subunit; csgA, curlin; csgC, curlin chaperone
    activator, site atttacgtggGTTTTAATACTTTGgtatgaacta at -80.5 from the transcription start; strong evidence (a person inferred or reviewed a computer inference of sequence function based on similarity to a consensus sequence.; binding of purified proteins; gene expression analysis). PMID 21421764
    activator, site ggtatgaactAAAAAAGAAAAATAcaacgcgcgg at -57.5 from the transcription start; strong evidence (a person inferred or reviewed a computer inference of sequence function based on similarity to a consensus sequence.; binding of purified proteins; gene expression analysis). PMID 21421764
    activator, site gcgggtgagtTATTAAAAATATTTccgcagacat at -27.5 from the transcription start; strong evidence (a person inferred or reviewed a computer inference of sequence function based on similarity to a consensus sequence.; binding of purified proteins; gene expression analysis). PMID 21421764
    activator, site atacaacgcgCGGGTGAGTTAttaaaaatat at -38.0 from the transcription start; strong evidence (automated inference based on similarity to consensus sequences; site mutation; gene expression analysis). PMID 14523117
- csgDEFG (promoter csgDp3, sigma38): csgD, DNA-binding transcriptional dual regulator CsgD; csgE, curli assembly component CsgE; csgF, curli assembly component CsgF; csgG, curli secretion channel
    activator, site cattattagtAAGTTATCACCATTtgtatgattt at -166.5 from the transcription start; strong evidence (a person inferred or reviewed a computer inference of sequence function based on similarity to a consensus sequence.; binding of purified proteins; gene expression analysis). PMID 21421764
    activator, site attagttttaTATTTTACCCATTTagggctgatt at 29.5 from the transcription start; strong evidence (a person inferred or reviewed a computer inference of sequence function based on similarity to a consensus sequence.; binding of purified proteins; gene expression analysis). PMID 21421764
    activator, site attgaaatcaGATGTAATCCATTAgttttatatt at 9.5 from the transcription start; strong evidence (a person inferred or reviewed a computer inference of sequence function based on similarity to a consensus sequence.; binding of purified proteins; gene expression analysis). PMID 21421764
    activator, site ataaaaaccaAATGTACAACTTTTctatcatttc at -118.5 from the transcription start; strong evidence (a person inferred or reviewed a computer inference of sequence function based on similarity to a consensus sequence.; binding of purified proteins; gene expression analysis). PMID 21421764
- pepD (promoter pepDp3, sigma70): pepD, peptidase D
    repressor, site tactgttttgCGGGTGATCGAcaaggagact at 2.0 from the transcription start; weak evidence (automated inference based on similarity to consensus sequences; gene expression analysis). PMID 14523117
- adrA (promoter adrAp, sigma38): dgcC, diguanylate cyclase DgcC
    activator, site ctgatagtgcTAACGGGTGAGCTAcgaaaatggc at -65.5 from the transcription start; confirmed evidence (automated inference based on similarity to consensus sequences; site mutation; a person inferred or reviewed a computer inference of sequence function based on similarity to a consensus sequence.; binding of purified proteins; gene expression analysis). PMID 14523117, 21421764
    activator, site gctacgaaaaTGGCTCACCCGaaatatcata at -47.0 from the transcription start; strong evidence (automated inference based on similarity to consensus sequences; site mutation; gene expression analysis). PMID 14523117
- iraP (promoter iraPp1, sigma70): iraP, anti-adaptor protein IraP
    activator; weak evidence (gene expression analysis). PMID 16513732, 17873038
